Pathway figure: Schematic diagram demonstrating the mechanism of action of perlecan and endorepellin in angiogenesis and autophagy
Paper: A current view of perlecan in physiology and pathology: A mosaic of functions. Maria A. Gubbiotti, et al. Matrix Biol. ;57-58:285-298. PMC5328851, Fig. 2
Text mining of the figure suggests these Homo sapiens genes: VEGFA, PEG3, MTOR

Caption: Schematic diagram demonstrating the mechanism of action of perlecan and endorepellin in angiogenesis and autophagy. Note the overlap between some of the signaling pathway intermediates as illustrated by the Venn diagram.
